Biomarker-driven feedback control of synthetic biology systems for next-generation personalized medicine
Biomarker-driven feedback control of synthetic biology systems for next-generation personalized medicine. Bozhidar-Adrian Stefanov, et al. Front Bioeng Biotechnol. 2022;10:986210. PMC9548536, F3

(A) Engineered chondrocytes generate an anti-inflammatory response in arthritis. Localized joint inflammation and the release of TNFα are among the main drivers for the development of arthritis. Chondrocytes are engineered to express TNFαR, and its signaling is routed via the NF-κB pathway to a chimeric promoter that induces expression of an inactive soluble TNFαR. This competes with active TNFαR for TNFα binding, thereby counteracting the inflammation in a closed control loop. (B) AND gate logic-based closed-loop cellular treatment for psoriatic skin patches based on the TNFα and IL22 cytokines. Increased TNFα concentration in the blood induces the expression of the IL22RA receptor subunit in engineered cells. This enables the sensing of IL22, which, together with TNFα, is a signature cytokine in psoriasis. Upon activation of this receptor the induced STAT3 signaling is rerouted to a chimeric STAT3 promoter for the expression of the anti-inflammatory cytokines IL4 and IL10, which suppress psoriatic flares. (C) Closed-loop cellular therapeutic circuit to counteract increased blood concentration of urate associated with gout. A fusion protein of the HucR urate-sensitive repressor from D. radiodurans with the KRAB inhibitory domain is bound to the HucR operator after an SV40 promoter and represses transcription under normal conditions. In the presence of inducing urate concentrations, the repressor is released from the DNA and A. flavus urate oxidase is produced and secreted, effectively reducing the urate concentration, which leads to repression of the promoter. (D) Closed-loop anti-allergic response by engineered mammalian cells. The presence of allergy-associated cytokines such as IL4 and IL13 can be sensed through the type II IL4R, which in turn activates the STAT6 signal transduction cascade. A minimal promoter operated by STAT6 induces expression of IgE targeting DARPin E2_79 to prevent further degranulation of immune cells and escalation of the allergic response. (E) Targeting of senescence phenotypes. Sensing of senescence-associated cytokines such as IL6 is enabled in engineered cells expressing a fusion receptor consisting of the IL6 extracellular domain and the VEGFR2 intracellular signaling domain. Upon activation, the receptor triggers calcium signaling and enables cellular migration towards the senescent cells through a modified calcium-sensitive RhoA for cytoskeletal remodeling. (F) A fever-inducible response is enabled through a genetically encoded thermometer to deliver closed-loop cellular therapies. The temperature-sensing transcription factor consists of tTA transactivator DNA-binding domain fused to an TlpA coiled-coil temperature sensor domain, which progressively unfolds at temperatures higher than 37° and enables transcription from a TetR-operated promoter.

Candidate Homo sapiens genes, from OCR of the figure and alias matching: IL6R, IL6, RHOA, IL22, STAT3, IL10RB, IL13, IL4, STAT6, IL10
Candidate Mus musculus genes, from OCR of the figure and alias matching: Il6, Rhoa, Il22, Stat3, Il10rb, Il13, Il4ra, Il4, Stat6, Il10
